Text mining of the figure suggests these Homo sapiens genes: HYI, PURB, IDNK, UBR5, BRAP, EDA

Caption: Alternative pathways in the central metabolism of E. coli. Dashed arrows represent condensed reactions. (A) Alternative glyoxylate producing pathway; (B) Entner–Doudoroff pathway; (C) glycerate pathway; (D) GABA-shunt. The lower pathway represents the standard route from oxoglutarate to succinate in the TCA cycle, and the upper pathway depicts the GABA shunt. A list of abbreviations can be found in Supplemental materials S2 and S3.
Paper: Can the whole be less than the sum of its parts? Pathway analysis in genome-scale metabolic networks using elementary flux patterns. Christoph Kaleta, et al. Genome Res. 2009 Oct;19(10):1872-1883. PMC2765277, F4
Pathway figure: Alternative pathways in the central metabolism of E
